Reaction: L-serine hydro-lyase (adding pyrazole)
KEGG reaction R02378

Equation
L-Serine + Pyrazole <=> 3-(Pyrazol-1-yl)-L-alanine + H2O

Compounds
* H2O (C00001, H2O)
* L-Serine (C00065, C3H7NO3)
* Pyrazole (C00481, C3H4N2)
* 3-(Pyrazol-1-yl)-L-alanine (C01162, C6H9N3O2)

Substrate-product pairs
* Pyrazole / 3-(Pyrazol-1-yl)-L-alanine (RC00164)
* L-Serine / 3-(Pyrazol-1-yl)-L-alanine (RC00591)

Enzymes
* pyrazolylalanine synthase (EC 4.2.1.50)

Cross-references
* RHEA: 24515
